A drug

Properties
  Formula: C4H11Cl2N2O2P. C4H11NO3
  Exact mass: 341.0674
  Mol weight: 342.15

Efficacy
  Antineoplastic, Alkylating agent

Interactions
  DDI search

Class
  Antineoplastic
  DG01677  Alkylating agent
  DG01678  Nitrogen mustard analog
  DG01720  Isophosphoramide mustard analog

Name of this drug: Palifosfamide tromethamine (USAN)
KEGG drug D10373

Classification
  Drug groups > Antineoplastic > DG01677  Alkylating agent > DG01678  Nitrogen mustard analog > DG01720  Isophosphoramide mustard analog > DG01514  Palifosfamide

Comment
  Chemical structure group: DG01514

Cross-references
  CAS: 1070409-31-2
  PubChem: 172232466
